Reaction: NAD+ + 4-Phospho-D-erythronate <-> NADH + H+ + 2-Oxo-3-hydroxy-4-phosphobutanoate (SABIO-RK)